CYP2E1, cytochrome P450, family 2, subfamily E, polypeptide 1 (Homo sapiens)
============================================================

Lipid-related gene in the LIPID MAPS Proteome Database (LMP000453). Gene ID 1571. UniProt P05181.

Synonyms: CPE1; CYP2E; P450-J; P450C2E
Map Location: 10q26.3
EC Number: 1.14.13.-
Summary: This gene encodes a member of the cytochrome P450 superfamily of enzymes. The cytochrome P450 proteins are monooxygenases which catalyze many reactions involved in drug metabolism and synthesis of cholesterol, steroids and other lipids. This protein localizes to the endoplasmic reticulum and is induced by ethanol, the diabetic state, and starvation. The enzyme metabolizes both endogenous substrates, such as ethanol, acetone, and acetal, as well as exogenous substrates including benzene, carbon tetrachloride, ethylene glycol, and nitrosamines which are premutagens found in cigarette smoke. Due to its many substrates, this enzyme may be involved in such varied processes as gluconeogenesis, hepatic cirrhosis, diabetes, and cancer. [provided by RefSeq, Jul 2008]
Catalytic Activity: 4-nitrophenol + NADPH + O(2) = 4-nitrocatechol + NADP(+) + H(2)O.
Cofactor: Name=heme; Xref=ChEBI
Function: Metabolizes several precarcinogens, drugs, and solvents to reactive metabolites. Inactivates a number of drugs and xenobiotics and also bioactivates many xenobiotic substrates to their hepatotoxic or carcinogenic forms.
Induction: By ethanol and isoniazid.
Similarity: Belongs to the cytochrome P450 family.
Subcellular Location: Endoplasmic reticulum membrane; Peripheral membrane protein. Microsome membrane; Peripheral membrane protein.
KEGG pathways: Chemical carcinogenesis; Non-alcoholic fatty liver disease (NAFLD)
GO function: enzyme binding (IPI); heme binding (IDA); iron ion binding (IEA); monooxygenase activity (IDA); oxidoreductase activity (IDA); oxidoreductase activity, acting on paired donors, with incorporation or reduction of molecular oxygen, NAD(P)H as one donor, and incorporation of one atom of oxygen (TAS); oxidoreductase activity, acting on paired donors, with incorporation or reduction of molecular oxygen, reduced flavin or flavoprotein as one donor, and incorporation of one atom of oxygen (IEA); oxygen binding (TAS)
GO process: drug metabolic process (IDA); heterocycle metabolic process (IDA); monoterpenoid metabolic process (IDA); oxidation-reduction process (IDA); response to drug (IEA); response to ethanol (IEA); response to organonitrogen compound (IEA); response to ozone (IEA); small molecule metabolic process (TAS); steroid metabolic process (IMP); triglyceride metabolic process (IEA); xenobiotic metabolic process (TAS)
GO component: Golgi membrane (IEA); endoplasmic reticulum membrane (TAS); intrinsic component of endoplasmic reticulum membrane (IEA); mitochondrion (IEA)
Domains: Cytochrome P450; Cytochrome P450, E-class, group I; Cytochrome P450, E-class, group I, CYP2E-like; Cytochrome P450, conserved site